Olfr494 (MGI:MGI:3030328)
Organism: Mus musculus
Type: Gene Ontology causal activity model

Annotated activities:
- Or5p69 acts causally upstream of or within G protein-coupled receptor signaling pathway [PMID 14611657]
- Or5p69 acts causally upstream of or within sensory perception of smell [PMID 14611657]
- Or5p69 has olfactory receptor activity [PMID 14611657]
Other statements:
- Or5p69 (located in membrane) [PMID 14611657]